Target: MYLK4
Organism: Homo sapiens
Identifier: Q86YV6
Protein name: Myosin light chain kinase family member 4

Regulation collected from pathway and interaction resources:
Signalling regulators without a cited paper, each activates MYLK4: CALML6, PRKCE [KEGG]
Signalling regulators without a cited paper, each inhibits MYLK4: PAK4, PRKACA [KEGG]
AR (Androgen receptor) regulates transcription of MYLK4 [HTRIdb; PMID 20610535]
Binding partners, no direction known: HSP90AB1 [HINT, IntAct, Lit-BM-17; PMID 32707033, 33961781, 22939624, 26186194]

Intercellular roles and location: intracellular, receptor